GINM1 (Homo sapiens): relations recorded in Comparative Toxicogenomics Database

GINM1 is affected by (+)-catechin [PMID 24763279]; Lactic Acid [PMID 30851411]; aristolochic acid A [PMID 33212167]; benzo[a]pyrene diol epoxide I [PMID 20018196]; cisplatin [PMID 27392435, 27594783]; dicrotophos [PMID 28302478]; diuron [PMID 35967413]; entinostat [PMID 27188386]; paracetamol [PMID 22230336]; valproic acid [PMID 23179753, 27188386, 29154799].